Pathway figure: Type-I interferon signaling and ISG15
Paper: Strategies to Target ISG15 and USP18 Toward Therapeutic Applications. Daniel Jiménez Fernández, et al. Front Chem. 2019;7:923. PMC6985271, F1
Text mining of the figure suggests these Homo sapiens genes: IFNAR1, IFNAR2, JAK1, TYK2, USP18, SKP2, ISG15

Caption: Type-I interferon signaling and ISG15. Type I interferon (IFN) binds its receptor causing the dimerization of the two subunits IFNAR1 and IFNAR2 and thus the activation of the JAK-STAT pathway. The receptor associated kinases TYK2 and JAK1 induce recruitment and phosphorylation of STAT1 and STAT2. The phosphorylated proteins translocate to the nucleus and together with IRF9 form a trimer called ISGF3. This trimer acts as a transcriptional activator and is capable of binding to the ISRE of IFN response genes activating their expression. ISG15 and its three conjugating enzymes E1-activating enzyme (UBE1L), E2-conjugating enzyme (hUBCH8, mUBCM8) and E3 ligases (hHERC5/mHERC6, EFP, HHARI, TRIM25), as well as the ISG15 protease USP18 are all IFN-response genes. ISG15 is linked to target proteins via its conjugation system, which is counteracted by USP18 protease activity. Moreover, free ISG15 can act as a cytokine binding to LFA-1, subsequently inducing IFN-γ secretion by natural killer cells and T lymphocytes. Furthermore, USP18 also plays an important role as a negative regulator of IFN type I signaling. USP18 can interact with IFNAR2 and STAT2, competing with JAK1 for receptor binding and thus inhibiting signal transduction. The SCFSkp2 complex binds USP18 by mediating its poly-ubiquitination and proteasomal degradation, which is inhibited by ISG15 in human cells only. IFNAR, Interferon alpha/beta receptor; Tyk2, Tyrosine kinase 2; JAK1, Janus Kinase 1; STAT1/2, Signal transducer and activator of transcription 1/2; IRF9, Interferon regulatory factor 9; ISGF3, Interferon-stimulated gene factor 3; ISRE, Interferon-sensitive response element; ISG15, IFN-response gene 15; UBE1L, Ubiquitin-activating enzyme E1 homolog; h, human; hUBCH8, Ubiquitin/ISG15-conjugating enzyme E2 L6 in human; m, mouse; mUBCM8, Ubiquitin/ISG15-conjugating enzyme E2 L6 in mouse; mHERC6, E3 ISG15-protein ligase HERC6 in mouse; hHERC5, E3 ISG15-protein ligase HERC5 in mouse; EFP, Estrogen-responsive finger protein; HHARI, Human homolog of Drosophila ariadne-1; TRIM25, Tripartite motif-containing protein 25; USP18, Ubiquitin-specific protease 18; LFA-1, Lymphocyte function-associated antigen 1; ub, ubiquitin; SCF, Skp, cullin, F-box protein; Skp2, S-phase kinase-associated protein 2.
